Metabolic pathway for leucine catabolism in Pseudomonas species (right, solid arrows; redrawn from reference ) and possible pathways for leucine-dependent acetone formation in Vibrio species (left and right, dashed arrows)
Acetone Formation in the Vibrio Family: a New Pathway  for Bacterial Leucine Catabolism. Michele Nemecek-Marshall, et al. J Bacteriol. 1999 Dec;181(24):7493-7499. PMC94206, F1

Metabolic pathway for leucine catabolism in Pseudomonas species (right, solid arrows; redrawn from reference ) and possible pathways for leucine-dependent acetone formation in Vibrio species (left and right, dashed arrows). Pathways A and B are discussed in the text. The isopropyl moiety of leucine is shown fully deuterated to help trace the origin of acetone in each pathway as discussed in the text. Abbreviations: HIV, 3-hydroxyisovaleric acid; HMG-CoA, 3-hydroxy-3-methylglutaryl-CoA; IV-CoA, isovaleryl-CoA; α-KIC, α-ketoisocaproic acid; MC-CoA, 3-methylcrotonyl-CoA; MG-CoA, 3-methylglutaconyl-CoA; FAD, flavin adenine dinucleotide.
